Type: protein
Organism: Homo sapiens

Targets:
[this protein] up-regulates the activity of [this protein] by phosphorylation at Tyr412. PMID 8612628
[this protein] up-regulates the activity of GLO1 by phosphorylation at Tyr136. PMID 34838714
[this protein] up-regulates the activity of KCND3 by phosphorylation at Tyr108. PMID 22198508
[this protein] up-regulates PTK2 by phosphorylation at Tyr925. PMID 12387730
[this protein] up-regulates the activity of SYK by phosphorylation. PMID 21746961
[this protein] down-regulates the activity of IKBKG by phosphorylation at Tyr374. PMID 23131831
[this protein] down-regulates the activity of TBK1 by phosphorylation at Tyr354, Tyr394. PMID 28618271
[this protein] acts, with unknown effect, on ACO2 by phosphorylation at Tyr544, Tyr665, Tyr71. PMID 17997986
[this protein] acts, with unknown effect, on HCLS1 by phosphorylation at Tyr222. PMID 10066823
[this protein] acts, with unknown effect, on SDHA by phosphorylation at Tyr543, Tyr604. PMID 17997986
[this protein] acts, with unknown effect, on SRC by phosphorylation at Tyr530. PMID 9208935

Regulator: FGR
Identifier: P09769
Protein name: Tyrosine-protein kinase Fgr